Drug: Afamelanotide acetate (USAN)
KEGG drug D11334
Also called: Scenesse (TN)

[Properties]
* Formula: C78H111N21O19. (C2H4O2)n

[Efficacy]
* Pigmentation inducer, Melanocortin receptor agonist

[Diseases]
* Erythropoietic protoporphyria

[Targets]
* MC1R

[Pathways of the targets]
* Neuroactive ligand-receptor interaction (hsa04080)
* Melanogenesis (hsa04916)

[Classification]
* Anatomical Therapeutic Chemical (ATC) classification > D DERMATOLOGICALS > D02 EMOLLIENTS AND PROTECTIVES > D02B PROTECTIVES AGAINST UV-RADIATION > D02BB Protectives against UV-radiation for systemic use > D02BB02 Afamelanotide
* USP drug classification > Genetic, Enzyme, or Protein Disorder: Replacement, Modifiers, Treatment > Afamelanotide
* Target-based classification of drugs > G Protein-coupled receptors > Rhodopsin family > Melanocortin > MC1R
* New drug approvals in the USA [br08319.html] > New molecular entities and new therapeutic biological products
* New drug approvals in the USA, Europe and Japan [br08328.html] > Approval dates by FDA, EMA and PMDA

[Comment]
* Prevention of phototoxicity in adults with Erythropoietic protoporphyria (EPP)
* ATC code: D02BB02
* Chemical structure group: DG02991
* Product (DG02991): D11334<US>

[Cross-references]
* CAS: 1566590-77-9
* PubChem: 384585312
